Organisms with evidence: Cucumis melo, Petunia x hybrida
Source: PlantCyc 17.0

Steps:
1. H+ + prephenate <=> 3-phenyl-2-oxopropanoate + H2O + CO2 (EC 4.2.1.51)
   no enzyme is linked to this step in the database
2. L-tyrosine + 3-phenyl-2-oxopropanoate <=> 3-(4-hydroxyphenyl)pyruvate + L-phenylalanine (EC 2.6.1.57)
   enzyme: tyrosine:phenylpyruvate aminotransferase [Petunia x hybrida], encoded by PPY-AT; evidence: PMID 24270997. Note: The aromatic amino acid transferase of Cucumis melo (ArAT1) was used as matrix for a tBlastn search in a Petunia RNA-seq database to identify a potential corresponding aromatic amino acid transferase in Petunia x hybrida. The gene identified, i.e. PPY-AT was shown to encode a cytosolic phenylpyruvate aminotransferase. The phenylpyruvate aminotransferase was cloned, recombinantly expressed in E. coli and purified to homogeneity. The kinetic parameters of the enzyme in vitro showed a clear preference of L-tyrosine as amino donor and 2-oxo-3-phenylpropanoate as substrate converting the latter to L-phenylalanine under release of 4-hydroxyphenylpyruvate. However, the petunia phenylpyruvate aminotransferase could also use L-glutamate but with clearly less efficiency. The PPY-AT also catalyzed the reverse reaction preferring L-phenylalanine and 4-hydroxyphenylpyruvate yielding 2-oxo-3-phenylpropanoate and releasing L-tyrosine in the process and also accepted with lower catalytic efficiency 2-oxoglutarate as co-substrate which resulted in the formation of 2-oxo-3-phenylpropanoate and L-glutamate. The molecular function of PPY-AT was demonstrated in vivo utilizing RNAi transgenic lines of Petunia with down regulated key enzymes in the arogenate pathway. The RNAi lines suppressed in ADT1 (arogenate dehydratase) and PPA-AT (prephenate aminotransferase) could be rescued indicating an alternative phenylalanine pathway originating from prephenate. In addition feeding of 15N labeled L-tyrosine to Petunia petals recovered the label in L-phenylalanine in RNAi ADT1 PPA-AT plants. Down-regulating and overexpressing PPY-AT lead to a simultaneous decrease or increase of the L-phenylalanine level and depletion of L-tyrosine resulted in equal reduction of L-phenylalanine. Utilizing green fluorescent protein (GFP) reporter constructs and confocal microscopy PPY-AT was localized exclusively to the cytosol. PPY-AT was expressed in a rhythmic pattern peaking every 15 hours which coincided with L-phenylalanine levels and L-phenylalanine-derived volatiles in Petunia flowers.
   enzyme: tyrosine:phenylpyruvate aminotransferase [Cucumis melo], encoded by ArAT1; evidence: PMID 20065117, 24270997. Note: The aromatic amino acid transferase of Cucumis melo (ArAT1) was identified mining the melon EST database for sequence similarities to tyrosine transaminases. The gene was cloned and expressed in E. coli and shown to be involved in the formation of L-phenylalanine-derived volatiles in melon. The gene ArAT1 was cloned, recombinantly expressed and partially purified in E. coli and shown to encode a cytosolic phenylpyruvate aminotransferase. The kinetic parameters of the enzyme in vitro showed a clear preference of L-tyrosine as amino donor and 2-oxo-3-phenylpropanoate as substrate converting the latter to L-phenylalanine under release of 4-hydroxyphenylpyruvate. The melon phenylpyruvate aminotransferase could also use L-glutamate but with clearly less efficiency. The ArAT1 also catalyzed the reverse reaction preferring L-phenylalanine and 4-hydroxyphenylpyruvate yielding 2-oxo-3-phenylpropanoate and releasing L-tyrosine in the process and also accepted with lower catalytic efficiency 2-oxoglutarate as co-substrate which resulted in the formation of 2-oxo-3-phenylpropanoate and L-glutamate.

Genes (2): PPY-AT, ArAT1

Pathway name: L-phenylalanine biosynthesis III (cytosolic, plants)

Identifier: PWY-7432
Pathway class: L-phenylalanine Biosynthesis
Expected taxonomic range: Viridiplantae
References: PMID 22554242, 11743081, 12644640, 20921162, 22404468, 20035037, 15753077, 20215586, 17726025, 24270997, 20065117

Summary:
Phenylalanine is one of the three proteinogenic aromatic amino acids produced only in plants and microorganisms which represents a central metabolite to which a major portion (~30%) of the carbon flux from photosynthesis is being directed [PMID 22554242]. Moreover, L-phenylalanine is precursor for a plethora of compounds which have been shown to be involved in plant defense (flavonoids - [PMID 11743081, 22404468]), signaling and protection (isoflavonoids - [PMID 12644640, 20921162]), reproduction (phenylpropanoids and volatiles - [PMID 20035037]) and general plant fitness (e.g. vitamin E - vitamin E biosynthesis (tocopherols); plastoquinone - plastoquinol-9 biosynthesis I; suberin - suberin monomers biosynthesis). The biosynthesis of L-phenylalanine has been known to comprise two major pathways, the pathway in plants via L-arogenate [PMID 20215586, 17726025] and the pathway via 2-oxo-3-phenylpropanoate utilized in microbes [PMID 15753077]. The plant pathway has been claimed to occur exclusively in plastids (reviewed in [PMID 22554242]). However, this all-plastidal paradigm was challenged when a cytosolic aromatic amino acid transaminase (PPY-AT) was detected in Petunia x hybrida which significantly contributed to the cellular L-phenylalanine biosynthesis. The PPY-AT was shown to exhibit an unusual substrate preference for L-tyrosine as amino donor and 2-oxo-3-phenylpropanoate as substrate forming L-phenylalanine and 4-hydroxyphenylpyruvate. Although PPY-AT also could utilize L-glutamate for L-phenylalanine formation the catalytic efficiency was clearly lower. The tyrosine:phenylpyruvate aminotransferase also catalyzed the corresponding reverse reactions with both co-substrates, i.e. 4-hydroxyphenylpyruvate and 2-oxoglutarate, respectively but with considerably less activity. The new cytosolic aromatic amino acid transaminase step was discussed as mediator for the interconnection of L-tyrosine catabolismus and L-phenylalanine anabolismus which will add another level of complexity to L-phenylalanine metabolism in plants [PMID 24270997]. The exactly same forward and reverse reactions were also carried out by a Cucumis melo aromatic amino acid transaminase [PMID 24270997] which had been previously reported to be involved in the formation of L-phenylalanine-derived volatiles in melon [PMID 20065117]. The generated 4-hydroxyphenylpyruvate produced in the forward reaction with 2-oxo-3-phenylpropanoate and L-tyrosine has been proposed to be involved in the formation of homogentisate which in turn for example feeds into vitamin E (tocopherols and tocotrienols) biosynthesis (e.g. vitamin E biosynthesis (tocotrienols)) [PMID 24270997]. The preceding enzymatic step in the pathway converting prephenate to 2-oxo-3-phenylpropanoate catalyzed by prephenyl dehydratase (PDT) remains to be elucidated although the catalytic activity was observed in extracts from Petunia petals [PMID 24270997].
